Organism: Homo sapiens
Source: HumanCyc 17.1

Reaction steps:
1. myo-inositol + a CDP-diacylglycerol => H+ + CMP + an L-1-phosphatidyl-inositol (EC 2.7.8.11)
   enzyme: phosphatidylinositol synthase, encoded by CDIPT; activated by Mn2+, Mg2+; inhibited by Zn2+, phosphate, Ca2+, diphosphate; located in endoplasmic reticulum membrane; evidence: experimental, PMID 8110188, 9407135. Note: The mammalian CDP-diacylglycerol--inositol 3-phosphatidyltransferase catalyzes the condensation of CDP-diacylglycerol and myo-inositol to form phosphatidylinositol and CMP. It is a member of the CDP-alcohol phosphatidyl transferase class-I family, and is an integral membrane protein found on the cytoplasmic side of the endoplasmic reticulum and the Golgi apparatus which is present in all mammalian cells [PMID 9370331]. The enzyme was purified from the microsomal fraction of human placenta and characterized [PMID 8110188]. Alternative splicing of this gene results in multiple transcript variants and protein isoforms.
2. an L-1-phosphatidyl-inositol + ATP => ADP + H+ + a 1-phosphatidyl-1D-myo-inositol 4-phosphate (EC 2.7.1.67)
   enzyme: phosphatidylinositol 4-kinase, encoded by PI4K2B; located in endoplasmic reticulum membrane; evidence: experimental, PMID 12324459. Note: Phosphatidylinositol 4-kinases generate phosphatidylinositol 4-phosphate (PIP), the immediate precursor of important signaling and scaffolding molecules such as phosphatidylinositol 4,5-bisphosphate (PIP2), phosphatidylinositol 3,4-bisphosphate, and D-myo-inositol (1,4,5)-trisphosphate [PMID 11281854]. Two forms of mammalian phosphatidylinositol 4-kinase, named phosphatidylinositol 4 kinase alpha and phosphatidylinositol 4-kinase beta (known as type III isoforms) are present in the cytosol, Golgi, and endoplasmic reticulum, and are implicated in vesicular trafficking. Two additional forms, named phosphatidylinositol 4-kinase type 2-alpha and phosphatidylinositol 4-kinase type-2 beta, account for most of the activity in the plasma membranes [PMID 9148941] and play a role in cell signaling, cytoskeletal rearrangements, cell motility and in microbial pathogenicity [PMID 1834120]. Unlike phosphatidylinositol 4-kinase type 2-alpha, which is tightly assiciated with the membrane and primarily found in the Golgi, phosphatidylinositol 4-kinase type-2 beta is primarily cytosolic, and it associates only peripherally with plasma membranes, endoplasmic reticulum, and the Golgi. The enzyme is much less active when in the cytoplam. Microsome-bound enzyme was found to be 16 times more active than cytosolic enzyme, indicating that membrane recruitment is an important mechanism for activation. Once membrane-bound, the enzyme is as active as membrane-associated phosphatidylinositol 4-kinase type 2-alpha and has essentially identical kinetic properties [PMID 12324459]. Recruitment to membrane ruffles is promoted by platelet-derived growth factor. Overexpression of the constitutively active RacV12 induces membrane ruffling, increases enzyme translocation to the plasma membrane, and stimulates its activity [PMID 12324459].
   enzyme: phosphatidylinositol 4-kinase, encoded by PI4K2A; inhibited by adenosine; evidence: experimental, PMID 11279162. Note: Phosphatidylinositol 4-kinases generate phosphatidylinositol 4-phosphate (PIP), the immediate precursor of important signaling and scaffolding molecules such as phosphatidylinositol 4,5-bisphosphate (PIP2), phosphatidylinositol 3,4-bisphosphate, and D-myo-inositol (1,4,5)-trisphosphate [PMID 11281854]. Two forms of mammalian phosphatidylinositol 4-kinase, named phosphatidylinositol 4 kinase alpha and phosphatidylinositol 4-kinase beta (known as type III isoforms) are present in the cytosol, Golgi, and endoplasmic reticulum, and are implicated in vesicular trafficking. Two additional forms, named phosphatidylinositol 4-kinase type 2-alpha and phosphatidylinositol 4-kinase type-2 beta, account for most of the activity in the plasma membranes [PMID 9148941] and play a role in cell signaling, cytoskeletal rearrangements, cell motility and in microbial pathogenicity [PMID 1834120]. phosphatidylinositol 4-kinase type 2-alpha is tightly assiciated with the membrane and primarily found in the Golgi [PMID 11244087]. The protein was partially purified, and protein sequence data was used to identify a cDNA [PMID 11279162].
   enzyme: phosphatidylinositol 4 kinase, encoded by PI4KA; evidence: experimental, PMID 9148941. Note: Phosphatidylinositol 4-kinases generate phosphatidylinositol 4-phosphate (PIP), the immediate precursor of important signaling and scaffolding molecules such as phosphatidylinositol 4,5-bisphosphate (PIP2), phosphatidylinositol 3,4-bisphosphate, and D-myo-inositol (1,4,5)-trisphosphate [PMID 11281854]. Two forms of mammalian phosphatidylinositol 4-kinase, named phosphatidylinositol 4 kinase alpha and phosphatidylinositol 4-kinase beta (known as type III isoforms) are present in the cytosol, Golgi, and endoplasmic reticulum, and are implicated in vesicular trafficking. Two additional forms, named phosphatidylinositol 4-kinase type 2-alpha and phosphatidylinositol 4-kinase type-2 beta, account for most of the activity in the plasma membranes [PMID 9148941] and play a role in cell signaling, cytoskeletal rearrangements, cell motility and in microbial pathogenicity [PMID 1834120]. phosphatidylinositol 4 kinase alpha is mostly membrane-bound and located at the endoplasmic reticulum Neither this isoform or phosphatidylinositol 4-kinase beta accounts for the major activity detected in the lysosomes and plasma membrane fraction, which is attributed to type II enzymes [PMID 9148941]. This protein is highly homologous to the yeast STT4 enzyme. Several splice variations have been observed, vaying between 97 and 180 kDa. The 97 kDa form was overexpressed in Sf9 insect cells and was predominantly associated with the particulate fraction [PMID 9148941].
   enzyme: phosphatidylinositol 4-kinase, encoded by PI4KB; inhibited by wortmanin; evidence: experimental, PMID 9148941. Note: Phosphatidylinositol 4-kinases generate phosphatidylinositol 4-phosphate (PIP), the immediate precursor of important signaling and scaffolding molecules such as phosphatidylinositol 4,5-bisphosphate (PIP2), phosphatidylinositol 3,4-bisphosphate, and D-myo-inositol (1,4,5)-trisphosphate [PMID 11281854]. Two forms of mammalian phosphatidylinositol 4-kinase, named phosphatidylinositol 4 kinase alpha and phosphatidylinositol 4-kinase beta (known as type III isoforms) are present in the cytosol, Golgi, and endoplasmic reticulum, and are implicated in vesicular trafficking. Two additional forms, named phosphatidylinositol 4-kinase type 2-alpha and phosphatidylinositol 4-kinase type-2 beta, account for most of the activity in the plasma membranes [PMID 9148941] and play a role in cell signaling, cytoskeletal rearrangements, cell motility and in microbial pathogenicity [PMID 1834120]. phosphatidylinositol 4-kinase beta is found mostly in the cytosol and is also present in the Golgi region. The messenger RNA was ubiquitously expressed in various tissues, while relatively higher expression was observed in heart, skeletal muscle and testis [PMID 9405938]. Neither this isoform nor phosphatidylinositol 4 kinase alpha accounts for the major activity detected in the lysosomes and plasma membrane fraction, which is attributed to type II enzymes [PMID 9148941]. This protein is highly homologous to the yeast PIK1 enzyme [PMID 9405935]. It is sensitive to wortmannin. The gene has been cloned and expressed in E. coli cells as a 120 kDa GST-fusion. The overexpressed protein was found predominantly in the soluble fraction [PMID 9148941]. It was suggested that this isoform plays a role in the endocytosis of muscarinic cholinergic receptors (mAChRs) [PMID 9584208].
   enzyme: phosphatidylinositol 4-kinase, catalytic, alpha polypeptide isoform 1, gene not recorded; located in Golgi-associated vesicle
3. a 1-phosphatidyl-1D-myo-inositol 4-phosphate + ATP => ADP + a 1-phosphatidyl-1D-myo-inositol 4,5-bisphosphate + H+ (EC 2.7.1.68)
   enzyme: phosphatidylinositol 4 phosphate 5 kinase, encoded by PIP5K1C; activated by a 2,3,4-saturated L-phosphatidate (allosteric); evidence: experimental, PMID 9535851. Note: Phosphatidylinositol-4-phosphate 5-kinases (PIP5K) synthesize phosphatidylinositol-4,5-bisphosphate, a key precursor in phosphoinositide signaling that also regulates some proteins (including phospholipase D and many actin-binding proteins) and cellular processes directly [PMID 8063770, 8010739]. Multiple PIP5K isoforms have been purified and biochemically characterized [PMID 8869744]. The best characterized isoforms are erythroid enzymes. PIP5K enzymes used to be classified as type I (PIP5KI, 68-kDa) and type II (PIP5KII, 53-kDa). However, later work proved that the type II enzyme is actually a phosphatidylinositol-5-phosphate 4-kinase [PMID 9367159]. The PIP5K family comprises three isoforms: α, β and γ (encoded by the (HS07047, HS02982 and HS02710 genes), including three splice variants of the γ isoform (γ87, γ90 and γ93). It is assumed that each PIP5K isozyme or splicing variant is activated in a tempo-spatially different manner [PMID 17827707]. In HeLa cells, PIP5K-Iγ87 was identified as the source for PLCγ-mediated IP3 production [PMID 15611330]. In mast cells, the β- and γ-isoforms of type I PIP5K were shown to regulate distinct stages of Ca2+ signaling [PMID 19549683]. The HS02710 gene, encoding the γ isoform, was the last to be cloned [PMID 9535851]. The gene was cloned into adenovirus and expressed in COS7 cells. The amino acid sequence of the central portion of this isoform shows approximately 80% identity with those of the α and β isoforms. Three different splice forms have been reported [PMID 9535851, 14741049] The γ isoform is the most markedly stimulated by phosphatidic acid from all isoforms [PMID 9535851]. This form was shown to target and regulates focal adhesions [PMID 12422220, 12422219]. The tissue distribution of the γisoform differed from those of the the other isoforms, being restricted to the brain, lung, and kidneys [PMID 9535851].
   enzyme: phosphatidylinositol-4-phosphate 5-kinase, encoded by PIP5K1B; activated by a 2,3,4-saturated L-phosphatidate; evidence: experimental, PMID 9535851. Note: Phosphatidylinositol-4-phosphate 5-kinases (PIP5K) synthesize phosphatidylinositol-4,5-bisphosphate, a key precursor in phosphoinositide signaling that also regulates some proteins (including phospholipase D and many actin-binding proteins) and cellular processes directly [PMID 8063770, 8010739]. Multiple PIP5K isoforms have been purified and biochemically characterized [PMID 8869744]. The best characterized isoforms are erythroid enzymes. PIP5K enzymes used to be classified as type I (PIP5KI, 68-kDa) and type II (PIP5KII, 53-kDa). However, later work proved that the type II enzyme is actually a phosphatidylinositol-5-phosphate 4-kinase [PMID 9367159]. The PIP5K family comprises three isoforms: α, β and γ (encoded by the (HS07047, HS02982 and HS02710 genes), including three splice variants of the γ isoform (γ87, γ90 and γ93). It is assumed that each PIP5K isozyme or splicing variant is activated in a tempo-spatially different manner [PMID 17827707]. In HeLa cells, PIP5K-Iγ87 was identified as the source for PLCγ-mediated IP3 production [PMID 15611330]. In mast cells, the β- and γ-isoforms of type I PIP5K were shown to regulate distinct stages of Ca2+ signaling [PMID 19549683]. Partial cDNAs obtained for the PIP5KIβ isoform established that it is encoded by the HS02982 gene (then known as STM7) [PMID 8955136]. The gene is subject to alternative splicing and developmental control [PMID 8841185, 9177790]. Mutations in the gene have been linked to the Friedreich's ataxia disease [PMID 7581382, 8841185]. The gene was cloned and expressed in COS7 cells. Among all three isoforms the β isoform has the greatest V max value for the kinase activity [PMID 9535851].
   enzyme: phosphatidylinositol 4 phosphate 5 kinase, gene not recorded
   enzyme: phosphatidylinositol 4-kinase, catalytic, alpha polypeptide isoform 1, gene not recorded; located in Golgi-associated vesicle
   enzyme: Phosphatidylinositol-4-phosphate 5-kinase-like protein 1, encoded by PIP5KL1
   enzyme: phosphatidylinositol-4-phosphate 5-kinase, encoded by PIP5K1A; activated by heparin, a 1,2-diacyl-sn-glycerol-3-phosphate, spermine; evidence: experimental, PMID 2170402. Note: Phosphatidylinositol-4-phosphate 5-kinases (PIP5K) synthesize phosphatidylinositol-4,5-bisphosphate, a key precursor in phosphoinositide signaling that also regulates some proteins (including phospholipase D and many actin-binding proteins) and cellular processes directly [PMID 8063770, 8010739]. Multiple PIP5K isoforms have been purified and biochemically characterized [PMID 8869744]. The best characterized isoforms are erythroid enzymes. PIP5K enzymes used to be classified as type I (PIP5KI, 68-kDa) and type II (PIP5KII, 53-kDa). However, later work proved that the type II enzyme is actually a phosphatidylinositol-5-phosphate 4-kinase [PMID 9367159]. The PIP5K family comprises three isoforms: α, β and γ (encoded by the (HS07047, HS02982 and HS02710 genes), including three splice variants of the γ isoform (γ87, γ90 and γ93). It is assumed that each PIP5K isozyme or splicing variant is activated in a tempo-spatially different manner [PMID 17827707]. In HeLa cells, PIP5K-Iγ87 was identified as the source for PLCγ-mediated IP3 production [PMID 15611330]. In mast cells, the β- and γ-isoforms of type I PIP5K were shown to regulate distinct stages of Ca2+ signaling [PMID 19549683]. PIP5KI has been purified from human and bovine erythrocyte membranes [PMID 2170402, 8157686]. The enzyme is stimulated by phosphatidate [PMID 815686]. A cDNA encoding PIP5KIα has been isolated from human brain and expressed in bacteria, and the recombinant protein was active [PMID 8955136]. The HS07047 gene has been located on chromosome 1 [PMID 10828584].
   enzyme: Phosphatidylinositol-5-phosphate 4-kinase type-2 beta, encoded by PIP4K2B; located in cytoplasm
4. a 1-phosphatidyl-1D-myo-inositol 5-phosphate + ATP => ADP + a 1-phosphatidyl-1D-myo-inositol 4,5-bisphosphate + H+ (EC 2.7.1.149)
   enzyme: phosphatidylinositol-5-phosphate 4-kinase, encoded by PIP4K2A; inhibited by heparin; located in membrane; evidence: experimental, PMID 9367159, 2538472. Note: phosphatidylinositol-5-phosphate 4-kinase used to be classified as a type II phosphatidylinositol-4-phosphate 5-kinase [PMID 7852364]. The enzyme has been purified as such from bovine and human erythrocytes, and found to be a 53 kDa protein [PMID 2170402]. Unlike the type I enzyme, the type II enzymes (three isoforms are known) are not stimulated by phosphatidate [PMID 2170402]. Large amounts of the enzyme have been found in various tissues, particularly brain, red cells and platelets [PMID 2538472, 8978678]. It was later shown that the enzyme's substrate is actually a 1-phosphatidyl-1D-myo-inositol 5-phosphate, and that it phosphorylates the D-4 position [PMID 9367159]. That study also showed that a 1-phosphatidyl-1D-myo-inositol 3-phosphate can also be a substrate, with lower activity. This enzyme exists in most multicellular eukaryotes, but is missing from unicellular organisms [PMID 12897244]. The HS07693 gene, encoding the enzyme, has been cloned by two different labs at about the same time [PMID 7639683, 7852364]. It is homologous to two S. cerevisiae genes, Mss4p and Fab1p [PMID 7852364]. The amino acid sequence of this enzyme does not show homology to other kinases, but the recombinant protein does exhibit kinase activity.
   enzyme: Phosphatidylinositol-5-phosphate 4-kinase type-2 gamma, encoded by PIP4K2C
5. H2O + a 1-phosphatidyl-1D-myo-inositol 4,5-bisphosphate => a 1,2-diacylglycerol + H+ + D-myo-inositol (1,4,5)-trisphosphate (EC 3.1.4.11)
   enzyme: 1-phosphatidylinositol-4,5-bisphosphate phosphodiesterase beta-3, encoded by PLCB3; located in membrane
   enzyme: 1-phosphatidylinositol 4,5-bisphosphate phosphodiesterase beta, gene not recorded
   enzyme: 1-phosphatidylinositol-4,5-bisphosphate phosphodiesterase delta-3, encoded by PLCD3
   enzyme: 1-phosphatidylinositol-4,5-bisphosphate phosphodiesterase, encoded by PLCD1; activated by Ca2+; evidence: experimental, PMID 9588182. Note: Phospholipase C enzymes (PLCs) catalyze the cleavage of phosphatidylinositol-4,5-bisphosphate and result in the release of 1,2-diacylglycerol (DAG) and D-myo-inositol (1,4,5)-trisphosphate (IP3 ) from membranes in response to receptor activation. This in turn results in activation of protein kinase C and the release of Ca2+ from intracellular stores. Several distinct classes of PLCs that specifically react with phosphatidylinositols are known to exist in mammals. They have ben named the β γ. δ, ε, ζ and η classes [PMID 11395409, 12117804, 17895620]. As of 2007, thirteen isoforms have been described [PMID 17895620]. The delta-type phospholipase C is thought to be the least evolved form in the mammalian PLC family. The enzyme binds to its substrates with a high affinity via its pleckstrin homology (PH) domain. Several mutant forms of the proteins have been generated [PMID 9588182, 7890667]. Inhibition of PKC-δ-mediated signaling by a dominant negative mutant or the PKC-δ inhibitor rottlerin blocked most of the estrogen-induced activation of mitogen-activated protein kinase (Erk/MAPK) [PMID 11960991]. The HS07195 gene encoding this enzyme has been mapped to chromosome 3, and its structure has been described [PMID 9345909].
   enzyme: 1-phosphatidylinositol-4,5-bisphosphate phosphodiesterase beta-1, encoded by PLCB1
   enzyme: 1-phosphatidylinositol-4,5-bisphosphate phosphodiesterase delta-4, encoded by PLCD4
   enzyme: 1-phosphatidylinositol-4,5-bisphosphate phosphodiesterase, encoded by PLCG2; activated by Ca2+; evidence: experimental, PMID 12181444, 12359094. Note: Phospholipase C enzymes (PLCs) catalyze the cleavage of phosphatidylinositol-4,5-bisphosphate and result in the release of 1,2-diacylglycerol (DAG) and D-myo-inositol (1,4,5)-trisphosphate (IP3 ) from membranes in response to receptor activation. This in turn results in activation of protein kinase C and the release of Ca2+ from intracellular stores. Several distinct classes of PLCs that specifically react with phosphatidylinositols are known to exist in mammals. They have ben named the β γ. δ, ε, ζ and η classes [PMID 11395409, 12117804, 17895620]. As of 2007, thirteen isoforms have been described [PMID 17895620]. Phospholipase Cγ2 has been implicated in collagen-induced signal transduction in platelets and antigen-dependent signaling in B-lymphocytes [PMID 12049640]. A cDNA encoding 1-phosphatidylinositol-4,5-bisphosphate phosphodiesterase γ 2 has been cloned and expressed in E. coli, and the activity of the recombinant protein has been confirmed [PMID 2849563, 12359094]. In a similar experiment the recombinant protein has been purified [PMID 12181444]. The recombinant enzyme was Ca2+-dependent with optimal activity in the range of 1 to 10 μM. The enzyme is activated by phosphorylation of tyrosines 753 and 759 residues [PMID 12181444]. The HS06773 gene has been mapped to chromosome 16 [PMID 7835906].
   enzyme: 1-phosphatidylinositol-4,5-bisphosphate phosphodiesterase beta-4, encoded by PLCB4
   enzyme: 1-phosphatidylinositol-4,5-bisphosphate phosphodiesterase eta-1, encoded by PLCH1
   enzyme: 1-phosphatidylinositol-4,5-bisphosphate phosphodiesterase zeta-1, encoded by PLCZ1
   enzyme: 1-phosphatidylinositol-4,5-bisphosphate phosphodiesterase eta-2, encoded by PLCH2
   enzyme: 1-phosphatidylinositol-4,5-bisphosphate phosphodiesterase, encoded by PLCB2; activated by Ca2+; evidence: experimental, PMID 1644792. Note: Phospholipase C enzymes (PLCs) catalyze the cleavage of phosphatidylinositol-4,5-bisphosphate and result in the release of 1,2-diacylglycerol (DAG) and D-myo-inositol (1,4,5)-trisphosphate (IP3 ) from membranes in response to receptor activation. This in turn results in activation of protein kinase C and the release of Ca2+ from intracellular stores. Several distinct classes of PLCs that specifically react with phosphatidylinositols are known to exist in mammals. They have ben named the β γ. δ, ε, ζ and η classes [PMID 11395409, 12117804, 17895620]. As of 2007, thirteen isoforms have been described [PMID 17895620]. phosphoinositide phospholipase C β2, like other phospholipase C-beta isoenzymes, is activated by G protein subunits [PMID 12388553]. The enzyme also interacts with mitogen-activated protein kinase kinase 3 [PMID 12054652]. phosphoinositide phospholipase C β2 is up-regulated during granulocytic differentiation [PMID 12050180] cDNA was isolated from an HL-60 cell cDNA library, and the enzyme has been purified from extracts of HeLa cells that had been transfected with vaccinia virus containing the cDNA. Activity was entirely dependent on Ca2+ [PMID 1644792]. The HS06408 gene has been localyzed tov chromosome 15 [PMID 9925923].
   enzyme: 1-phosphatidylinositol-4,5-bisphosphate phosphodiesterase gamma-1, encoded by PLCG1
   enzyme: 1-phosphatidylinositol-4,5-bisphosphate phosphodiesterase, encoded by PLCE1; evidence: experimental, PMID 11022047. Note: Phospholipase C enzymes (PLCs) catalyze the cleavage of phosphatidylinositol-4,5-bisphosphate and result in the release of 1,2-diacylglycerol (DAG) and D-myo-inositol (1,4,5)-trisphosphate (IP3 ) from membranes in response to receptor activation. This in turn results in activation of protein kinase C and the release of Ca2+ from intracellular stores. Several distinct classes of PLCs that specifically react with phosphatidylinositols are known to exist in mammals. They have ben named the β γ. δ, ε, ζ and η classes [PMID 11395409, 12117804, 17895620]. As of 2007, thirteen isoforms have been described [PMID 17895620]. Phospholipase C epsilon selectively associates with Ras and Rap small GTPases as a target. In addition to the standard catalytic domains, PLCε also contains two Ras-associating (RA) domains and a Ras guanine nucleotide exchange factor (RasGEF) motif [PMID 11022047]. The Ras-associating domain specifically binds to the GTP-bound forms of Ha-Ras and Rap1A [PMID 11022048, 12444546]. A cDNA encoding the enzyme was expressed in TSA201 cells and found in the particulate fraction [PMID 11022047]. The enzyme was stimulated by the Heterotrimeric G Protein Gα12 [PMID 11022047] and by the M3 muscarinic acetylcholine receptor [PMID 11877431]. Stimulation is mediated by cyclic-AMP and the GTPase Rap2B [PMID 11877431].
   follows step 3

Genes (25): CDIPT, PI4K2B, PI4K2A, PI4KA, PI4KB, PIP5K1C, PIP5K1B, PIP5KL1, PIP5K1A, PIP4K2B, PIP4K2A, PIP4K2C, PLCB3, PLCD3, PLCD1, PLCB1, PLCD4, PLCG2, PLCB4, PLCH1, PLCZ1, PLCH2, PLCB2, PLCG1, PLCE1

This is the pathway D-myo-inositol (1,4,5)-trisphosphate biosynthesis

Identifier: PWY-6351
Synonyms: IP3 biosynthesis; D-myo-inositol (1,4,5)-trisphosphate biosynthesis
Pathway class: Cyclitol Biosynthesis
Evidence: computational, experimental
References: PMID 6605482

Summary:
General Background myo-Inositol-containing phospholipids play an important role in the control of cellular functions within eukaryotic cells, being part of the intracellular signal transductions pathways from various regulators, including hormones, neurotransmitters, growth factors, and serum [PMID 164246]. When these regulators interact with their receptors in cell membranes, they induce the hydrolysis of certain phosphoinositides to produce second messenger molecules. A particularly important reaction is the cleavage of 1-phosphatidyl-1D-myo-inositol 4,5-bisphosphate, which produces two secondary messengers. One of the cleavage products, D-myo-inositol (1,4,5)-trisphosphate, mobilizes Ca2+ ions from intracellular vesicular stores [PMID 6605482, 6146314] while the other product, 1,2-diacyl-sn-glycerol, activates protein kinase C [PMID 438153, 6232463], resulting in a variety of biochemical and pharmacological responses. The second messengers derived from inositol phospholipids are crucial for initiation of cellular activation, proliferation, differentiation and apoptosis. Variability in the sensitivity of individual receptors to D-myo-inositol (1,4,5)-trisphosphate is a key factor that determines whether transient fluxes of Ca2+ release are destined to remain a localized phenomenon, or instead are recruited to produce calcium waves that sweep across the cell. About This Pathway Phosphatidylinositol is synthesized from CDP-diacylglycerol and myo-inositol by phosphatidylinositol synthase. This compound can be phosphorylated by several kinases. In this pathway, it is converted by phosphatidylinositol 4-kinase enzymes to phosphatidylinositol 4-phosphate, which is phosphorylated again by phosphatidylinositol-4-phosphate 5-kinases to form phosphatidylinositol 4,5-bisphosphate. Even though it has been shown that phosphatidylinositol 4,5-bisphosphate is also synthesized from phosphatidylinositol 5-phosphate [PMID 9367159], it is generally accepted that the majority of the phosphatidylinositol 4,5-bisphosphate comes from phosphatidylinositol 4-phosphate phosphorylation [PMID 12897244]. The last step in this pathway, which is the most important, is catalyzed by phospholipase C enzymes. These enzymes, acting in response to receptor activation, cleave phosphatidylinositol-4,5-bisphosphate to 1,2-diacylglycerol (DAG) and D-myo-inositol (1,4,5)-trisphosphate (IP3). The enzymes of this signal transduction pathway have many isoforms (not all of which are presented here) that are expressed in different tissues and under different circumstances. The presence of so many isoforms enables the transducton of multiple signals without interference in complex networks of signaling cascades that are not yet well understood [PMID 18341203]. For example, humans have at least four isoforms of phosphatidylinositol 4-kinase, four isoforms of phosphatidylinositol-4-phosphate 5-kinase, and eleven isoforms of phospholipase C enzymes that belong to at least six distinct classes [PMID 11395409, 12117804, 17895620].
